Organism: Campylobacter jejuni subsp. doylei (strain ATCC BAA-1458 / RM4099 / 269.97)

Member: Bifunctional protein FolD, gene folD (JJD26997_1004), UniProt A7H3N3, EC 1.5.1.5, 3.5.4.9
  (6R)-5,10-methylene-5,6,7,8-tetrahydrofolate + NADP(+) = (6R)-5,10-methenyltetrahydrofolate + NADPH [RHEA:22812]
  (6R)-5,10-methenyltetrahydrofolate + H2O = (6R)-10-formyltetrahydrofolate + H(+) [RHEA:23700]
  Evidence for the pathway: by sequence model
Member: Serine hydroxymethyltransferase, gene glyA (JJD26997_1555), UniProt A7H4X6, EC 2.1.2.1
  (6R)-5,10-methylene-5,6,7,8-tetrahydrofolate + glycine + H2O = (6S)-5,6,7,8-tetrahydrofolate + L-serine [RHEA:15481]
  Cofactors: pyridoxal 5'-phosphate
  Location: Cytoplasm
  Function: Catalyzes the reversible interconversion of serine and glycine with tetrahydrofolate (THF) serving as the one-carbon carrier. This reaction serves as the major source of one-carbon groups required for the biosynthesis of purines, thymidylate, methionine, and other important biomolecules. Also exhibits THF-independent aldolase activity toward beta-hydroxyamino acids, producing glycine and aldehydes, via a retro-aldol mechanism.
  Evidence for the pathway: by sequence model

Pathway: tetrahydrofolate interconversion (one-carbon metabolism) in Campylobacter jejuni subsp. doylei (strain ATCC BAA-1458 / RM4099 / 269.97).
